Organism: Homo sapiens
Source: UniProt family, family

Members (9):
1. CPQ, ERMP1, FOLH1, FOLH1B, NAALAD2, NAALADL1, NAALADL2, TFR2, TFRC

Category: Peptidase M28